Arsenates
Rattus norvegicus, Comparative Toxicogenomics Database, MeSH D001149

Arsenates results in increased activity of protein:
- Slc2a1 (PMID 10970766)

Interactions in context:
- [verlukast results in decreased activity of ABCC1 protein] inhibits the reaction [Arsenates results in increased export of Glutathione] (PMID 23542460)
- [alpha-Chlorohydrin results in decreased activity of GAPDH protein] which results in decreased reduction of Arsenates (PMID 16322075)
- SLC20A1 protein results in increased uptake of Arsenates (PMID 20510259)
- SLC20A2 protein results in increased uptake of Arsenates (PMID 20510259)
- Calcium deficiency inhibits the reaction [Arsenates results in increased activity of SLC2A1 protein] (PMID 10970766)
- SLC34A1 protein results in increased uptake of Arsenates (PMID 20510259)
- Arsenates inhibits the reaction [SLC34A2 protein results in increased transport of Phosphates] (PMID 18586044)
- SLC34A2 protein results in increased uptake of Arsenates (PMID 20510259)
- SLC34A3 protein results in increased uptake of Arsenates (PMID 20510259)

Effects on cell and tissue processes:
- Arsenates results in increased glutathione transmembrane transport, in Astrocytes, Cells, Cultured (PMID 23542460)
- verlukast inhibits the reaction [Arsenates results in increased glutathione transmembrane transport], in Astrocytes, Cells, Cultured (PMID 23542460)
- Arsenates results in decreased high-affinity phosphate transmembrane transporter activity, in Aorta, Muscle, Smooth, Vascular, Cells, Cultured (PMID 31886722)
- [Arsenates results in decreased high-affinity phosphate transmembrane transporter activity] which results in decreased uptake of Phosphates, in Aorta, Muscle, Smooth, Vascular, Cells, Cultured (PMID 31886722)
- Arsenates results in decreased phosphate ion transmembrane transport, in Oocytes, Cells, Cultured (PMID 18586044)
- Arsenates results in decreased sodium:phosphate symporter activity, in Aorta, Muscle, Smooth, Vascular, Cells, Cultured (PMID 31886722)
- [Arsenates results in decreased sodium:phosphate symporter activity] which results in decreased uptake of Phosphates, in Aorta, Muscle, Smooth, Vascular, Cells, Cultured (PMID 31886722)
